Interferon alpha-2
Homo sapiens, Comparative Toxicogenomics Database, MeSH D000077190

Interferon alpha-2 results in increased phosphorylation of protein:
- JAK1, STAT1, STAT2, STAT3, TYK2 (PMID 29031523)

Interferon alpha-2 results in increased expression of protein modified form:
- JAK1, STAT1, TYK2 (PMID 29031523)

Interferon alpha-2 results in increased expression of mRNA:
- EIF2AK2, OAS1 (PMID 29031523)

Interactions in context:
- 6-hydroxy-3-O-methylkaempferol 6-O-glucopyranoside promotes the reaction [Interferon alpha-2 results in increased expression of EIF2AK2 mRNA] (PMID 29031523)
- 6-hydroxy-3-O-methylkaempferol 6-O-glucopyranoside promotes the reaction [Interferon alpha-2 results in increased expression of JAK1 protein modified form] (PMID 29031523)
- 6-hydroxy-3-O-methylkaempferol 6-O-glucopyranoside promotes the reaction [Interferon alpha-2 results in increased phosphorylation of JAK1 protein] (PMID 29031523)
- SOCS3 protein inhibits the reaction [6-hydroxy-3-O-methylkaempferol 6-O-glucopyranoside promotes the reaction [Interferon alpha-2 results in increased expression of JAK1 protein modified form]] (PMID 29031523)
- SOCS3 protein inhibits the reaction [Interferon alpha-2 results in increased expression of JAK1 protein modified form] (PMID 29031523)
- 6-hydroxy-3-O-methylkaempferol 6-O-glucopyranoside promotes the reaction [Interferon alpha-2 results in increased expression of OAS1 mRNA] (PMID 29031523)
- SOCS3 protein inhibits the reaction [6-hydroxy-3-O-methylkaempferol 6-O-glucopyranoside promotes the reaction [Interferon alpha-2 results in increased expression of STAT1 protein modified form]] (PMID 29031523)
- SOCS3 protein inhibits the reaction [6-hydroxy-3-O-methylkaempferol 6-O-glucopyranoside promotes the reaction [Interferon alpha-2 results in increased expression of TYK2 protein modified form]] (PMID 29031523)
- SOCS3 protein inhibits the reaction [Interferon alpha-2 results in increased expression of STAT1 protein modified form] (PMID 29031523)
- SOCS3 protein inhibits the reaction [Interferon alpha-2 results in increased expression of TYK2 protein modified form] (PMID 29031523)
- 6-hydroxy-3-O-methylkaempferol 6-O-glucopyranoside promotes the reaction [Interferon alpha-2 results in increased expression of STAT1 protein modified form] (PMID 29031523)
- 6-hydroxy-3-O-methylkaempferol 6-O-glucopyranoside promotes the reaction [Interferon alpha-2 results in increased phosphorylation of STAT1 protein] (PMID 29031523)
- 6-hydroxy-3-O-methylkaempferol 6-O-glucopyranoside promotes the reaction [Interferon alpha-2 results in increased phosphorylation of STAT2 protein] (PMID 29031523)
- 6-hydroxy-3-O-methylkaempferol 6-O-glucopyranoside inhibits the reaction [Interferon alpha-2 results in increased phosphorylation of STAT3 protein] (PMID 29031523)
- 6-hydroxy-3-O-methylkaempferol 6-O-glucopyranoside promotes the reaction [Interferon alpha-2 results in increased expression of TYK2 protein modified form] (PMID 29031523)
- 6-hydroxy-3-O-methylkaempferol 6-O-glucopyranoside promotes the reaction [Interferon alpha-2 results in increased phosphorylation of TYK2 protein] (PMID 29031523)

Effects on cell and tissue processes:
- 6-hydroxy-3-O-methylkaempferol 6-O-glucopyranoside promotes the reaction [Interferon alpha-2 results in increased negative regulation of cell population proliferation], in Hepatocytes, Cell Line, Tumor (PMID 29031523)
- Interferon alpha-2 results in increased negative regulation of cell population proliferation, in Hepatocytes, Cell Line, Tumor (PMID 29031523)
- 6-hydroxy-3-O-methylkaempferol 6-O-glucopyranoside promotes the reaction [Interferon alpha-2 results in increased positive regulation of receptor signaling pathway via JAK-STAT], in Hep G2 Cells (PMID 29031523)
- Interferon alpha-2 results in increased positive regulation of receptor signaling pathway via JAK-STAT, in Hep G2 Cells (PMID 29031523)
- Janus Kinase Inhibitors inhibits the reaction [6-hydroxy-3-O-methylkaempferol 6-O-glucopyranoside promotes the reaction [Interferon alpha-2 results in increased positive regulation of receptor signaling pathway via JAK-STAT]], in Hep G2 Cells (PMID 29031523)
- Janus Kinase Inhibitors inhibits the reaction [Interferon alpha-2 results in increased positive regulation of receptor signaling pathway via JAK-STAT], in Hep G2 Cells (PMID 29031523)
- 6-hydroxy-3-O-methylkaempferol 6-O-glucopyranoside promotes the reaction [Interferon alpha-2 results in increased positive regulation of type I interferon-mediated signaling pathway], in Hep G2 Cells (PMID 29031523)
- Interferon alpha-2 results in increased positive regulation of type I interferon-mediated signaling pathway, in Hep G2 Cells (PMID 29031523)
- Janus Kinase Inhibitors inhibits the reaction [6-hydroxy-3-O-methylkaempferol 6-O-glucopyranoside promotes the reaction [Interferon alpha-2 results in increased positive regulation of type I interferon-mediated signaling pathway]], in Hep G2 Cells (PMID 29031523)
- Janus Kinase Inhibitors inhibits the reaction [Interferon alpha-2 results in increased positive regulation of type I interferon-mediated signaling pathway], in Hep G2 Cells (PMID 29031523)
- Interferon alpha-2 results in decreased viral gene expression, in A549 Cells (PMID 25321315)
